Pathway figure: Proposed molecular mechanism of ARI in cancer involving modulation of Hippo signaling and Wnt signaling pathway
Paper: From Psychiatry to Oncology: Exploring the Anti‐Neoplastic Mechanisms of Aripiprazole and Its Potential Use in Cancer Treatment. Liam A. O'Callaghan, et al. Pharmacol Res Perspect. 2025 Feb;13(1). PMC11821285, F2
Text mining of the figure suggests these Homo sapiens genes: MST1, SAV1, LATS1, APC, CTNNB1

Caption: Proposed molecular mechanism of ARI in cancer involving modulation of Hippo signaling and Wnt signaling pathway. Illustration created in Biorender.com by authors. Abbreviations: β‐catenin, Beta‐catenin; AMPK, AMP‐activated protein kinase; APC, Adenomatous polyposis coli; ARI, AR inhibitor; CKIα, Casein kinase I alpha; GSK‐3β, Glycogen synthase kinase‐3 beta; LATS1/2, Large tumor suppressor kinase 1/2; LRP, Low‐density lipoprotein receptor‐related protein; MOB1, MOB kinase activator 1; MST1/2, Mammalian Ste20‐like kinase 1/2; P, Phosphorylation; SAV1, Salvador homolog 1; Survivin, Inhibitor of apoptosis protein (IAP) family member; TCF/LEF, T‐cell factor/lymphoid enhancer factor; Wnt, Wingless/Integrated; YAP/TAZ, Yes‐associated protein/transcriptional coactivator with PDZ‐binding motif
